YARS1 (tyrosyl-tRNA synthetase)
Signalling relations curated in SPIKE. Organism: Homo sapiens.

- Interacts with: ARF6 (Y2H) [PMID 17145710, 17353931]; GABARAPL2 (Y2H) [PMID 17145710]; EIF6 (Y2H) [PMID 17145710, 17353931]; EIF1B (Y2H) [PMID 17145710, 17353931]; FTSJ1 (Y2H) [PMID 17145710]; IKBKE (Y2H) [PMID 17145710]; TRAF6 (Y2H) [PMID 17145710]; SAP18 (Y2H) [PMID 17145710, 17353931]